POM121C: pathway-derived functional interactions
Reactome functional interaction network. Organism: Homo sapiens.

POM121C acts on [activation, catalysis, same complex, shared input] KPNB1, RAN.
POM121C acts on [activation, catalysis] KPNA1.
POM121C acts on [activation, same complex, shared input] ALYREF, CASC3, EIF4A3, MAGOH, MAGOHB, NCBP1, NCBP2, NXF1, NXF2, NXT1, POLDIP3, RBM8A, RNPS1, SRRM1, UPF3B, XPO1.
POM121C acts on [activation, shared input] CDC40, CHTOP, DHX38, SARNP, SLU7, SRSF1, SRSF11, SRSF2, SRSF3, SRSF4, SRSF5, SRSF6, SRSF7, SRSF9, THOC1, THOC2, THOC3, THOC5, THOC6, THOC7, U2AF1, U2AF1L4, U2AF2, ZC3H11A.
POM121C acts on [activation] CPSF1, CPSF2, CPSF3, CPSF4, DDX20, EIF4E, FIP1L1, GEMIN2, GEMIN4, GEMIN5, GEMIN6, GEMIN7, GEMIN8, PHAX, SLBP, SMN1, SNRPB, SNRPD1, SNRPD2, SNRPD3, SNRPE, SNRPF, SNRPG, SNUPN, SYMPK, WDR33.
POM121C acts on [catalysis, same complex, shared input] RANBP2.
POM121C acts on [catalysis, same complex] UBE2I.
POM121C acts on [catalysis, same reaction] KPNA2.
POM121C acts on [catalysis] AGO2, AURKB, BIRC5, CDCA8, GCK, GCKR, HDAC4, HIKESHI, HNRNPC, HSPA1B, INCENP, IPO8, KPNA3, KPNA4, KPNA5, KPNA7, MDM2, PML, SP100, SUMO1, SUMO2, SUMO3, TOP2A, XPOT.
POM121C inhibits (-) [inhibition] IRF3, IRF7.
POM121C is acted on by [catalysis] CCNB1, CCNB2, CDK1, NEK6, NEK9.
POM121C is functionally linked, without direction, to [same complex, shared input] AAAS, BANF1, HMGA1, NDC1, NPM1, NUP107, NUP133, NUP153, NUP155, NUP160, NUP188, NUP205, NUP210, NUP214, NUP35, NUP37, NUP42, NUP43, NUP50, NUP54, NUP58, NUP62, NUP85, NUP88, NUP93, NUP98, PSIP1, RAE1, SEC13, SEH1L, TPR.
POM121C is functionally linked, without direction, to [same complex] RANGAP1.
POM121C is functionally linked, without direction, to [same reaction] GLE1, PIAS3.
POM121C is functionally linked, without direction, to [shared input] DYNC1H1, DYNC1I1, DYNC1I2, DYNC1LI1, DYNC1LI2, DYNLL1, DYNLL2, POM121.
POM121C is inhibited by (-) [inhibition] ISG15.